A lipid-related gene of Macaca mulatta (LIPID MAPS Proteome Database).

KEGG pathways: Glycosphingolipid biosynthesis - lacto and neolacto series; Metabolic pathways
GO function: galactosyltransferase activity (IEA)
GO process: protein glycosylation (IEA)
GO component: Golgi apparatus (IEA); integral component of membrane (IEA)
Domains: Glycosyl transferase, family 31

Name of this entry: B3GNT3, UDP-GlcNAc:betaGal beta-1,3-N-acetylglucosaminyltransferase 3 (Macaca mulatta).